# PPP2R5E
Organism: Homo sapiens
Identifier: Q16537
Protein name: Serine/threonine-protein phosphatase 2A 56 kDa regulatory subunit epsilon isoform

Regulation collected from pathway and interaction resources:
1. KLHL42 (Kelch-like protein 42) inhibits PPP2R5E [SIGNOR; PMID 32071084]
2. FOXP3 (Forkhead box protein P3) regulates transcription of PPP2R5E [HTRIdb; PMID 20554955]
3. hsa-miR-19b-3p targets the mRNA of PPP2R5E [miRTarBase; PMID 20190740, 27720936]
4. hsa-miR-23a-3p targets the mRNA of PPP2R5E [miRTarBase; PMID 24997345]
5. Polyubiquitination at Lys84 by KLHL42 [SIGNOR; PMID 32071084]
6. Binding partners, no direction known: CHEK2 [HPRD, Lit-BM-17; PMID 15380617]; PPP2CA [HINT, HPRD, Wang; PMID 18782753, 19156129, 26496610, 27880917, 28330616, 35271311, 8703017]; PPP2CB [HINT, Wang; PMID 19156129, 26496610, 27880917, 33961781]; PPP2R1A [HINT, IntAct, Lit-BM-17, Wang; PMID 18782753, 19156129, 23555304, 26496610, 28330616, 33961781, 23443559, 27173435]; PPP2R1B [HINT, HPRD, IntAct, Lit-BM-17, Wang; PMID 17540176, 23555304, 8703017]; RACGAP1 [HPRD, Lit-BM-17, SPIKE; PMID 18201571]; SGO1 [HPRD, Wang; PMID 16541024, 16541025]; SMAD9 [HPRD, SPIKE; PMID 15231748]

Intercellular roles and location: intracellular